Pigz, phosphatidylinositol glycan anchor biosynthesis, class Z (Macaca mulatta)
============================================================

Lipid-related gene in the LIPID MAPS Proteome Database (LMP013640). Gene ID 689116. UniProt B1WC40.

Synonyms: Ncbp2;
Alternate names: nuclear cap-binding protein subunit 2; CBP20; NCBP 20 kDa subunit; 20 kDa nuclear cap-binding protein;
Map Location: 11q22
KEGG pathways: Cap binding complex; RNA transport; Spliceosome; mRNA surveillance pathway
Reactome pathways: Cleavage of Growing Transcript in the Termination Region; Formation of RNA Pol II elongation complex; Formation of the Early Elongation Complex; Gene Expression; Metabolism of non-coding RNA; Nonsense Mediated Decay (NMD) enhanced by the Exon Junction Complex (EJC); Nonsense Mediated Decay (NMD) independent of the Exon Junction Complex (EJC); Nonsense-Mediated Decay (NMD); Processing of Capped Intron-Containing Pre-mRNA; Processing of Capped Intronless Pre-mRNA; Processing of Intronless Pre-mRNAs; RNA Polymerase II Pre-transcription Events; RNA Polymerase II Transcription; RNA Polymerase II Transcription Elongation; RNA Polymerase II Transcription Termination; SLBP Dependent Processing of Replication-Dependent Histone Pre-mRNAs; SLBP independent Processing of Histone Pre-mRNAs; Transport of Mature Transcript to Cytoplasm; Transport of Mature mRNA Derived from an Intronless Transcript; Transport of Mature mRNA derived from an Intron-Containing Transcript; Transport of Mature mRNAs Derived from Intronless Transcripts; Transport of the SLBP Dependant Mature mRNA; Transport of the SLBP independent Mature mRNA; mRNA 3'-end processing; mRNA Capping; mRNA Splicing; mRNA Splicing - Major Pathway; mRNA Splicing - Minor Pathway; snRNP Assembly
GO function: RNA 7-methylguanosine cap binding (ISS); nucleotide binding (IEA)
GO process: 7-methylguanosine mRNA capping (IEA); RNA splicing (ISS); gene silencing by RNA (IEA); mRNA cis splicing, via spliceosome (ISS); mRNA transport (IEA); nuclear-transcribed mRNA catabolic process, nonsense-mediated decay (IEA); positive regulation of RNA export from nucleus (ISS); regulation of translation (IEA); snRNA export from nucleus (ISS)
GO component: cytoplasm (IEA); nuclear cap binding complex (IEA); nucleus (IEA)
Domains: NCBP2; Nucleotide-binding alpha-beta plait domain; RNA recognition motif domain